iSF_1195: Oxidative Phosphorylation
Organism: Shigella flexneri 2a str. 301
49 reactions and 77 genes.

1. ATP synthase (four protons for one ATP) (periplasm), EC 3.6.3.14
   ADP [cytosol] + 4 H+ [periplasm] + Phosphate [cytosol] <-> ATP [cytosol] + H2O [cytosol] + 3 H+ [cytosol]
   Genes: ((atpF and atpE and atpB) and (atpC and atpD and atpG and atpA and atpH) and atpI) or ((atpF and atpE and atpB) and (atpC and atpD and atpG and atpA and atpH))
   MetaNetX MNXR96136

2. Gamma-butyrobetainyl-CoA: carnitine CoA transferase, EC 2.8.3.21
   Gamma-butyrobetainyl-CoA + L-Carnitine <-> L-Carnitinyl-CoA + Gamma-butyrobetaine  (cytosol)
   Genes: caiB
   Rhea 28420, 28418; KEGG R10644; MetaNetX MNXR96894

3. Carnitine-CoA racemase, EC 5.1.1
   L-Carnitinyl-CoA <-> D-carnitinyl-CoA  (cytosol)
   Genes: caiD
   Rhea 30541, 30542; MetaNetX MNXR96896

4. Crotonobetainyl-CoA: carnitine CoA transferase, EC 2.8.3.21
   L-Carnitine + Crotonobetainyl-CoA <-> L-Carnitinyl-CoA + Crotonobetaine  (cytosol)
   Genes: caiB
   Rhea 28527, 28529; KEGG R10643; MetaNetX MNXR96899

5. Carnityl-CoA dehydratse, EC 4.2.1.149
   L-Carnitinyl-CoA <-> Crotonobetainyl-CoA + H2O  (cytosol)
   Genes: caiD
   Rhea 28339, 28341; KEGG R10675; MetaNetX MNXR96900

6. Crotonobetaine-CoA Ligase
   ATP + CoA + Crotonobetaine -> ADP + Crotonobetainyl-CoA + Phosphate  (cytosol)
   Genes: caiC
   Rhea 30081, 30079; MetaNetX MNXR96937

7. Carnitine-CoA Ligase
   ATP + CoA + L-Carnitine -> ADP + L-Carnitinyl-CoA + Phosphate  (cytosol)
   Genes: caiC
   MetaNetX MNXR96895

8. D-Carnitine-CoA Ligase
   ATP + CoA + D-Carnitine -> ADP + D-carnitinyl-CoA + Phosphate  (cytosol)
   Genes: caiC
   Rhea 30544, 30543; MetaNetX MNXR96901

9. Formate dehydrogenase (quinone-8) (periplasm)
   Formate [periplasm] + 2 H+ [cytosol] + Ubiquinone-8 [cytosol] -> CO2 [periplasm] + H+ [periplasm] + Ubiquinol-8 [cytosol]
   Genes: (fdoI and fdoH and fdnG) or (fdnG and fdnH and fdnI)
   Rhea 29077, 29075; MetaNetX MNXR99478

10. Cytochrome oxidase bd (ubiquinol-8: 2 protons) (periplasm)
   2 H+ [cytosol] + 0.5 O2 [cytosol] + Ubiquinol-8 [cytosol] -> H2O [cytosol] + 2 H+ [periplasm] + Ubiquinone-8 [cytosol]
   Genes: appC and appB
   MetaNetX MNXR97031

11. Glycerol-3-phosphate dehydrogenase (ubiquinone-8)
   Glycerol 3-phosphate + Ubiquinone-8 -> Dihydroxyacetone phosphate + Ubiquinol-8  (cytosol)
   Genes: (glpA and glpB and glpC) or glpD
   Rhea 28753, 28752; MetaNetX MNXR99880

12. Glucose dehydrogenase (ubiquinone-8 as acceptor) (periplasm)
   D-Glucose [periplasm] + H2O [periplasm] + Ubiquinone-8 [cytosol] -> D-Gluconate [periplasm] + H+ [periplasm] + Ubiquinol-8 [cytosol]
   Genes: gcd or yliI
   MetaNetX MNXR100177

13. Hydrogenase (ubiquinone-8: 2 protons) (periplasm)
   Hydrogen [cytosol] + 2 H+ [cytosol] + Ubiquinone-8 [cytosol] -> 2 H+ [periplasm] + Ubiquinol-8 [cytosol]
   Genes: (hyaA and hyaB and hyaC) or (hybC and hybB and hybA and SF3044)
   Rhea 29062, 29061; MetaNetX MNXR100753

14. D-lactate dehydrogenase
   D-Lactate + Ubiquinone-8 -> Pyruvate + Ubiquinol-8  (cytosol)
   Genes: dld
   Rhea 29081, 29080; MetaNetX MNXR101039

15. Pyruvate oxidase
   H2O + Pyruvate + Ubiquinone-8 -> Acetate + CO2 + Ubiquinol-8  (cytosol)
   Genes: poxB
   Rhea 29168, 29170; MetaNetX MNXR103067

16. L-Lactate dehydrogenase (ubiquinone), EC 1.1.2.3
   L-Lactate + Ubiquinone-8 -> Pyruvate + Ubiquinol-8  (cytosol)
   Genes: lldD or (ykgE and ykgF and ykgG)
   MetaNetX MNXR101273

17. NADH dehydrogenase (ubiquinone-8 & 3 protons) (periplasm), EC 1.6.5.3
   4 H+ [cytosol] + NADH [cytosol] + Ubiquinone-8 [cytosol] -> 3 H+ [periplasm] + NAD+ [cytosol] + Ubiquinol-8 [cytosol]
   Genes: nuoN and nuoM and nuoL and nuoK and nuoJ and nuoI and nuoH and nuoG and nuoF and nuoE and nuoC and nuoB and nuoA
   MetaNetX MNXR101864

18. NADH dehydrogenase (ubiquinone-8 )
   H+ + NADH + Ubiquinone-8 -> NAD+ + Ubiquinol-8  (cytosol)
   Genes: ndh
   Rhea 29109, 29107; MetaNetX MNXR101872

19. NADPH Quinone Reductase (Ubiquinone-8)
   H+ + NADPH + Ubiquinone-8 -> NADP+ + Ubiquinol-8  (cytosol)
   Genes: mdaB
   Rhea 29114, 29112; MetaNetX MNXR101891

20. NAD transhydrogenase, EC 1.6.1.3, 1.6.1.2, 1.6.1.1
   NAD+ + NADPH -> NADH + NADP+  (cytosol)
   Genes: udhA or (pntB and pntA)
   Rhea 11692, 11695; KEGG R00112; MetaNetX MNXR101898

21. Nitrate reductase (Ubiquinol-8) (periplasm)
   2 H+ [cytosol] + Nitrate [cytosol] + Ubiquinol-8 [cytosol] -> H2O [cytosol] + 2 H+ [periplasm] + Nitrite [cytosol] + Ubiquinone-8 [cytosol]
   Genes: narG and narH and narJ and narI
   Rhea 29149, 29148; MetaNetX MNXR101986

22. Nitrite Reductase (NADH), EC 1.7.1.4, 1.7.1.15
   5 H+ + 3 NADH + Nitrite -> 2 H2O + 3 NAD+ + Ammonium  (cytosol)
   Genes: nirB and nirD
   Rhea 24629, 24628; KEGG R00787; MetaNetX MNXR102062

23. Polyphosphate kinase
   ATP + Diphosphate <-> ADP + Inorganic triphosphate  (cytosol)
   Genes: ppk

24. Polyphosphate kinase
   ATP + Phosphate <-> ADP + Diphosphate  (cytosol)
   Genes: ppk

25. Quinol monooxygenase (Ubiquinol-8)
   2 O2 + Ubiquinol-8 -> 2 H+ + 2 Superoxide anion + Ubiquinone-8  (cytosol)
   Genes: ygiN
   Rhea 29176, 29178; MetaNetX MNXR103392

26. Succinate dehydrogenase (irreversible)
   Ubiquinone-8 + Succinate -> Fumarate + Ubiquinol-8  (cytosol)
   Genes: sdhC and sdhD and sdhA and sdhB
   Rhea 29190, 29189; MetaNetX MNXR99641

27. NAD(P) transhydrogenase (periplasm), EC 1.6.1.1
   2 H+ [periplasm] + NADH [cytosol] + NADP+ [cytosol] -> 2 H+ [cytosol] + NAD+ [cytosol] + NADPH [cytosol]
   Genes: pntB and pntA
   MetaNetX MNXR104805

28. Thioredoxin reductase (NADPH), EC 1.8.1.9, 1.6.4.5
   H+ + NADPH + Oxidized thioredoxin -> NADP+ + Reduced thioredoxin  (cytosol)
   Genes: (trxA and trxB) or (trxB and trxC)
   KEGG R02016; MetaNetX MNXR104766

29. Dimethyl sulfoxide reductase (Menaquinol 8) (periplasm)
   Dimethyl sulfoxide [periplasm] + Menaquinol 8 [cytosol] -> Dimethyl sulfide [periplasm] + H2O [periplasm] + Menaquinone 8 [cytosol]
   Genes: bisZ and yecK
   MetaNetX MNXR97530

30. Formate Dehydrogenase (menaquinone-8) (periplasm)
   Formate [periplasm] + 2 H+ [cytosol] + Menaquinone 8 [cytosol] -> CO2 [periplasm] + H+ [periplasm] + Menaquinol 8 [cytosol]
   Genes: (fdnG and fdnH and fdnI) or (fdoI and fdoH and fdnG)
   MetaNetX MNXR99480

31. Dimethyl sulfoxide reductase (Menaquinol 8)
   Dimethyl sulfoxide + Menaquinol 8 -> Dimethyl sulfide + H2O + Menaquinone 8  (cytosol)
   Genes: ynfE and ynfF and SF1610 and SF1611
   Rhea 29206, 29203; MetaNetX MNXR97529

32. Glycerol-3-phosphate dehydrogenase (menaquinone-8)
   Glycerol 3-phosphate + Menaquinone 8 -> Dihydroxyacetone phosphate + Menaquinol 8  (cytosol)
   Genes: glpA and glpB and glpC
   Rhea 29223, 29226; MetaNetX MNXR99881

33. Cytochrome oxidase bd (menaquinol-8: 2 protons) (periplasm)
   2 H+ [cytosol] + Menaquinol 8 [cytosol] + 0.5 O2 [cytosol] -> H2O [cytosol] + 2 H+ [periplasm] + Menaquinone 8 [cytosol]
   Genes: appC and appB
   MetaNetX MNXR97032

34. Hydrogenase (menaquinone8: 2 protons) (periplasm)
   Hydrogen [cytosol] + 2 H+ [cytosol] + Menaquinone 8 [cytosol] -> 2 H+ [periplasm] + Menaquinol 8 [cytosol]
   Genes: (hyaA and hyaB and hyaC) or (hybC and hybB and hybA and SF3044)
   Rhea 29052, 29051; MetaNetX MNXR100754

35. Nitrate reductase (Menaquinol-8) (periplasm)
   2 H+ [cytosol] + Menaquinol 8 [cytosol] + Nitrate [cytosol] -> H2O [cytosol] + 2 H+ [periplasm] + Menaquinone 8 [cytosol] + Nitrite [cytosol]
   Genes: narG and narH and narJ and narI
   Rhea 29141, 29142; MetaNetX MNXR101988

36. L-Lactate dehydrogenase (menaquinone), EC 1.1.2.3
   L-Lactate + Menaquinone 8 -> Menaquinol 8 + Pyruvate  (cytosol)
   Genes: lldD or (ykgE and ykgF and ykgG)
   MetaNetX MNXR101275

37. Quinol monooxygenase (menaquinol 8)
   Menaquinol 8 + 2 O2 -> 2 H+ + Menaquinone 8 + 2 Superoxide anion  (cytosol)
   Genes: ygiN
   Rhea 29186, 29184; MetaNetX MNXR103393

38. NADH dehydrogenase (menaquinone-8 & 0 protons)
   H+ + Menaquinone 8 + NADH -> Menaquinol 8 + NAD+  (cytosol)
   Genes: ndh
   Rhea 29243, 29246; MetaNetX MNXR101863

39. Trimethylamine N-oxide reductase (menaquinol 8)
   H+ + Menaquinol 8 + Trimethylamine N-oxide -> H2O + Menaquinone 8 + Trimethylamine  (cytosol)
   Genes: ynfE and ynfF and SF1610 and SF1611
   Rhea 29281, 29282; MetaNetX MNXR104878

40. NADH dehydrogenase (menaquinone-8 & 3 protons) (periplasm), EC 1.6.5.3
   4 H+ [cytosol] + Menaquinone 8 [cytosol] + NADH [cytosol] -> 3 H+ [periplasm] + Menaquinol 8 [cytosol] + NAD+ [cytosol]
   Genes: nuoN and nuoM and nuoL and nuoK and nuoJ and nuoI and nuoH and nuoG and nuoF and nuoE and nuoC and nuoB and nuoA
   MetaNetX MNXR101865

41. Trimethylamine N-oxide reductase (menaquinol 8) (periplasm)
   H+ [periplasm] + Menaquinol 8 [cytosol] + Trimethylamine N-oxide [periplasm] -> H2O [periplasm] + Menaquinone 8 [cytosol] + Trimethylamine [periplasm]
   Genes: bisZ and yecK
   MetaNetX MNXR104879

42. NADPH Quinone Reductase (Menaquinone-8)
   H+ + Menaquinone 8 + NADPH -> Menaquinol 8 + NADP+  (cytosol)
   Genes: mdaB
   Rhea 29116, 29115; MetaNetX MNXR101892

43. Dimethyl sulfoxide reductase (Demethylmenaquinol 8) (periplasm)
   2-Demethylmenaquinol 8 [cytosol] + Dimethyl sulfoxide [periplasm] -> 2-Demethylmenaquinone 8 [cytosol] + Dimethyl sulfide [periplasm] + H2O [periplasm]
   Genes: bisZ and yecK
   MetaNetX MNXR97532

44. Glycerol-3-phosphate dehydrogenase (demethylmenaquinone-8), EC 1.1.99.5
   2-Demethylmenaquinone 8 + Glycerol 3-phosphate -> 2-Demethylmenaquinol 8 + Dihydroxyacetone phosphate  (cytosol)
   Genes: glpA and glpB and glpC
   MetaNetX MNXR99882

45. Trimethylamine N-oxide reductase (demethylmenaquinol 8) (periplasm)
   2-Demethylmenaquinol 8 [cytosol] + H+ [periplasm] + Trimethylamine N-oxide [periplasm] -> 2-Demethylmenaquinone 8 [cytosol] + H2O [periplasm] + Trimethylamine [periplasm]
   Genes: bisZ and yecK
   MetaNetX MNXR104881

46. Hydrogenase (Demethylmenaquinone-8: 2 protons) (periplasm), EC 1.18.99.1
   2-Demethylmenaquinone 8 [cytosol] + Hydrogen [cytosol] + 2 H+ [cytosol] -> 2-Demethylmenaquinol 8 [cytosol] + 2 H+ [periplasm]
   Genes: (hyaA and hyaB and hyaC) or (hybC and hybB and hybA and SF3044)
   MetaNetX MNXR100755

47. NADH dehydrogenase (demethylmenaquinone-8 & 3 protons) (periplasm), EC 1.6.5.3
   2-Demethylmenaquinone 8 [cytosol] + 4 H+ [cytosol] + NADH [cytosol] -> 2-Demethylmenaquinol 8 [cytosol] + 3 H+ [periplasm] + NAD+ [cytosol]
   Genes: nuoN and nuoM and nuoL and nuoK and nuoJ and nuoI and nuoH and nuoG and nuoF and nuoE and nuoC and nuoB and nuoA
   MetaNetX MNXR101866

48. NADH dehydrogenase (demethylmenaquinone-8 & 0 protons)
   2-Demethylmenaquinone 8 + H+ + NADH -> 2-Demethylmenaquinol 8 + NAD+  (cytosol)
   Genes: ndh
   Rhea 30509, 30510; MetaNetX MNXR101876

49. NADPH Quinone Reductase (2-Demethylmenaquinone-8)
   2-Demethylmenaquinone 8 + H+ + NADPH -> 2-Demethylmenaquinol 8 + NADP+  (cytosol)
   Genes: mdaB
   Rhea 30511, 30513; MetaNetX MNXR101893

Genes: atpF, atpE, atpB, atpC, atpD, atpG, atpA, atpH, atpI, caiB, caiC, caiD, bisZ, yecK, ynfE, ynfF, SF1610, SF1611, appC, appB, fdoI, fdoH, fdnG, fdnH, fdnI, glpA, glpB, glpC, glpD, gcd, yliI, hyaA, hyaB, hyaC, hybC, hybB, hybA, SF3044, lldD, ykgE, ykgF, ykgG, dld, ndh, nuoN, nuoM, nuoL, nuoK, nuoJ, nuoI, nuoH, nuoG, nuoF, nuoE, nuoC, nuoB, nuoA, mdaB, udhA, pntB, pntA, narG, narH, narJ, narI, nirB, nirD, poxB, ppk, ygiN, sdhC, sdhD, sdhA, sdhB, trxA, trxB, trxC